Protein Smp (smp, b4387, UniProt P0AGC7)

Organism: Escherichia coli K-12 MG1655
General function: plasma membrane

Gene Ontology:
Function: integral component of membrane; plasma membrane